Tsc22d3 (MGI:MGI:1196284)
GO-CAM causal activity model. Organism: Mus musculus.

Annotated activities:
- Tsc22d3 has MRF binding; input Myod1 [PMID 20124407]
- Tsc22d3 acts causally upstream of or within negative regulation of skeletal muscle tissue development [PMID 20124407]
- Tsc22d3 acts causally upstream of or within negative regulation of transcription by RNA polymerase II (input Myog) [PMID 20124407]
- Tsc22d3 acts causally upstream of or within response to osmotic stress (occurs in metanephros) [PMID 17147695]
- Tsc22d3 acts causally upstream of or within negative regulation of activation-induced cell death of T cells [PMID 9430225]
Other statements:
- Tsc22d3 (located in cytoplasm) [PMID 20124407]
- Tsc22d3 (located in nucleus) [PMID 20124407]
- Tsc22d3 (located in nucleus) [PMID 9430225]